sepiapterin (cpd39208) in ModelSEED biochemistry

formula C9H11N5O3, charge 0; SMILES CC(=O)C(O)C1=Nc2c(nc(N)[nH]c2=O)NC1; InChIKey KBWAZVNFOQTOJF-UHFFFAOYSA-N

Synonyms: 1-(2-amino-7,8-dihydro-4-hydroxypteridine-6-yl)-2-hydroxypropan-1-one; 2-amino-6-(2-hydroxypropanoyl)-7,8-dihydropteridin-4(3H)-one; 2-amino-6-lactoyl-7,8-dihydropteridin-4(3H)-one

ChEBI 16095

Formed in:
- NADP + 7,8-Dihydrobiopterin <=> NADPH + H+ + sepiapterin (rxn49241)
- NADP + L-threo-7,8-Dihydrobiopterin <=> NADPH + H+ + sepiapterin (rxn50083)
Consumed in:
- H2O + sepiapterin => NH3 + Xanthopterin-B2 (rxn48875)
- H2O + sepiapterin => H+ + Acetaldehyde + 6-Carboxy-5,6,7,8-tetrahydropterin (rxn50054)